Organism: Homo sapiens
Source: HGNC, mainclass

Members (4):
- NHERF1, NHERF2, NHERF4, PDZK1

Category: NHERF family PDZ scaffold proteins